IRF3
Type: protein
Organism: Homo sapiens
Identifier: Q14653
Protein name: Interferon regulatory factor 3

Curated causal relations that act on it:
1. MAVS (Mitochondrial antiviral-signaling protein) up-regulates the activity of IRF3 by binding.
  Evidence (PMID 25636800; Homo sapiens): Phosphorylated MAVS and STING then bind to a positively charged surface of interferon regulatory factor 3 (IRF3) and thereby recruit IRF3 for its phosphorylation and activation by TBK1.
2. PTEN (Phosphatidylinositol 3,4,5-trisphosphate 3-phosphatase and dual-specificity protein phosphatase PTEN) up-regulates the activity of IRF3 by dephosphorylation at Ser97 (LRLAEDRsKDPHDPH).
  Evidence (PMID 32394474; Homo sapiens): PTEN can dephosphorylate IRF-3 S97 residue and facilitate its nuclear import for the IFN signaling pathway (7). PTEN expression directly increases activated IRF-3 nuclear import and subsequent interferon (IFN) synthesis.
3. NSD3 (Histone-lysine N-methyltransferase NSD3) up-regulates the activity of IRF3 by methylation at Lys366 (RLVMVLysVVPTC).
  Evidence (PMID 29101251; Homo sapiens, HEK-293T cell): We found that lysine methyltransferase NSD3 interacts with and directly monomethylates IRF3 in the nucleus, leading to the enhanced IRF3 transcriptional activity and antiviral immune responses.
4. ABL1 (Tyrosine-protein kinase ABL1) up-regulates the activity of IRF3 by phosphorylation at Tyr292 (RLGHCHTyWAVSEEL).
  Evidence (PMID 30842273; Homo sapiens, HEK-293 cell): The data in this study show that IRF3 is physically associated with c-Abl in vivo and directly binds to c-Abl in vitro. IRF3 is phosphorylated by c-Abl and c-Abl-related kinase, Arg, mainly at Y292.
5. ABL2 (Tyrosine-protein kinase ABL2) up-regulates the activity of IRF3 by phosphorylation at Tyr292 (RLGHCHTyWAVSEEL).
  Evidence (PMID 30842273; Homo sapiens, HEK-293 cell): The data in this study show that IRF3 is physically associated with c-Abl in vivo and directly binds to c-Abl in vitro. IRF3 is phosphorylated by c-Abl and c-Abl-related kinase, Arg, mainly at Y292.
6. GSK3B (Glycogen synthase kinase-3 beta) up-regulates the activity of IRF3 by phosphorylation.
  Evidence (PMID 23685991; Homo sapiens): Invitro, both GSK3alpha and GSK3beta phosphorylate IRF3 at the linker region.
7. IKBKE (Inhibitor of nuclear factor kappa-B kinase subunit epsilon) up-regulates the activity of IRF3 by phosphorylation at Ser386 (ARVGGASsLENTVDL), Thr404 (NSHPLSLtSDQYKAY), Ser398 (VDLHISNsHPLSLTS), Ser402 (ISNSHPLsLTSDQYK), Ser385 (MARVGGAsSLENTVD), Ser396 (NTVDLHIsNSHPLSL), Ser405 (SHPLSLTsDQYKAYL).
  Evidence (PMID 18440553; in vitro): Virus-induced phosphoactivation of irf-3, thought to be mediated directly or indirectly by ikk? And/or tbk1 occurs in the c-terminal region of irf-3 at seven ser/thr residues, 385sslentvdlhisnshplslts405 (fig. 1a).Within This region, irf-3 has two phosphorylation sites: site 1 includes ser385 and ser386, whereas site 2 includes ser396, ser398, ser402, ser405, and thr404.
  Evidence (PMID 18440553; in vitro): Virus-induced phosphoactivation of irf-3, thought to be mediated directly or indirectly by ikkepsilon And/or tbk1 occurs in the c-terminal region of irf-3 at seven ser/thr residues, 385sslentvdlhisnshplslts405 (fig. 1a).Within This region, irf-3 has two phosphorylation sites: site 1 includes ser385 and ser386, whereas site 2 includes ser396, ser398, ser402, ser405, and thr404.
8. MAPK8 (Mitogen-activated protein kinase 8) up-regulates IRF3 by phosphorylation at Ser173 (PCPQPLRsPSLDNPT).
  Evidence (PMID 19153595; Homo sapiens): In this study, we show that another kinase, c-jun-nh(2)-terminal kinase (jnk), phosphorylates irf3 on its n-terminal serine 173 residuejnk1 can synergize the action of irf3(5d), but not the s173a-irf3(5d) mutant
9. PRKDC (DNA-dependent protein kinase catalytic subunit) up-regulates IRF3 by phosphorylation at Thr135 (GGGSTSDtQEDILDE).
  Evidence (PMID 11867762; Homo sapiens): Phosphorylation of irf-3 by dna-pk after virus infection results in its nuclear retention and delayed proteolysis
10. SRC (Proto-oncogene tyrosine-protein kinase Src) up-regulates the activity of IRF3 by phosphorylation at Ser386 (ARVGGASsLENTVDL), Tyr107 (PHDPHKIyEFVNSGV).
  Evidence (PMID 35468896; Homo sapiens): In these experiments, SRC also caused phosphorylation of S386 in wild-type IRF3 but not IRF3Y107F (Fig. 5d), indicating that SRC-mediated tyrosine phosphorylation of IRF3Y107 is required for its activation. Taken together, these results suggest that P4 induces PGR-dependent activation of SRC, which promotes virus-triggered activation of IRF3 as well as induction of downstream antiviral genes.In the above experiments, we noticed that SeV-induced phosphorylation of IRF3S386 but not phosphorylation of TBK1S172 (p-TBK1S172, a hallmark for TBK1 activation) was increased by P4 treatment (Fig. 4g) or decreased by knockout of PGR (Fig. 4h).
  Evidence (PMID 35468896; Homo sapiens): Mechanistically, the progesterone-PGR axis activates SRC, which then mediates phosphorylation of IRF3 at Y107. Taken together, these results suggest that P4 induces PGR-dependent activation of SRC, which promotes virus-triggered activation of IRF3 as well as induction of downstream antiviral genes.In the above experiments, we noticed that SeV-induced phosphorylation of IRF3S386 but not phosphorylation of TBK1S172 (p-TBK1S172, a hallmark for TBK1 activation) was increased by P4 treatment (Fig. 4g) or decreased by knockout of PGR (Fig. 4h).
11. STK4 (Serine/threonine-protein kinase 4) up-regulates the activity of IRF3 by phosphorylation at Thr253 (PDPGMSLtDRGVMSY), Thr75 (RDKPDLPtWKRNFRS).
  Evidence (PMID 32174922; Homo sapiens): Beyond that, another investigation demonstrated that MST1 directly phosphorylated IRF3 at T75 and T253, which disrupted the dimerization of IRF3 and restrained RLRs and cGAS-mediated innate antiviral response.
12. TBK1 (Serine/threonine-protein kinase TBK1) up-regulates the activity of IRF3 by phosphorylation at Ser405 (SHPLSLTsDQYKAYL), Ser396 (NTVDLHIsNSHPLSL), Ser386 (ARVGGASsLENTVDL), Ser398 (VDLHISNsHPLSLTS), Ser402 (ISNSHPLsLTSDQYK), Ser385 (MARVGGAsSLENTVD), Thr404 (NSHPLSLtSDQYKAY).
  Evidence (PMID 18440553; in vitro): Virus-induced phosphoactivation of irf-3, thought to be mediated directly or indirectly by ikk? And/or tbk1 occurs in the c-terminal region of irf-3 at seven ser/thr residues, 385sslentvdlhisnshplslts405 (fig. 1a).Within This region, irf-3 has two phosphorylation sites: site 1 includes ser385 and ser386, whereas site 2 includes ser396, ser398, ser402, ser405, and thr404.
  Evidence (PMID 14679297; Homo sapiens, T-lymphocyte): We show that purified recombinant ikk-epsilon and tbk1 directly phosphorylate the critical serine residues in irf3 allowing its translocation into the nucleus and production of interferon type i.
  Evidence (PMID 24622840; Homo sapiens): STING recruits TBK1 and IKKε and forms the TBK1-IKKε complex via the association with TRAF3. The TBK1 complex induces the phosphorylation, dimerization, and nuclear translocation of IRF3.
13. KPNA2 (Importin subunit alpha-1) up-regulates the activity of IRF3 by relocalization.
  Evidence (PMID 32979938; Homo sapiens): The results from Figure 1C suggest that ORF6 inhibits IFN-β production through IRF3 or a component downstream of IRF3. Thus, we examined the effect of ORF6 on IRF3 nuclear translocation. Upon poly(I:C) treatment, IRF3 translocated to the cell nucleus in the absence of ORF6, whereas the expression of ORF6 blocked its nuclear translocation (Figure 2D). Karyopherin α 1–6 (KPNA1–6) are importing factors for nuclear translocation of cargos, including IRF3, IRF7, and STAT1 (Chook and Blobel, 2001). Co-immunoprecipitation showed that ORF6 selectively interacted with KPNA2, but not the other KPNAs (Figure 2E), suggesting that ORF6 inhibits IFN-β production by binding to KPNA2 to block IRF3 nuclear translocation (Figure 2F).
14. CDH8 (Cadherin-8) up-regulates the quantity of IRF3 by transcriptional regulation.
  Evidence (PMID 17938208; Homo sapiens, HeLa cell): CHD8 binds to histone H3 di- and trimethylated on lysine 4. It resides on the human U6 promoter as well as the mRNA IRF3 promoter in vivo and contributes to efficient transcription from both these promoters
15. 3b (ORF3b protein, Severe acute respiratory syndrome-related coronavirus) down-regulates the activity of IRF3 (indirect).
  Evidence (PMID 17108024; Homo sapiens): The data presented here indicate that N protein inhibits interferon production, while ORF 3b and ORF 6 proteins are able to inhibit both interferon production and interferon signaling. IRF-3 activation is inhibited in cells that express ORF 3b, ORF 6, or N protein, and NF-κB is inhibited in cells expressing N protein.ORF 3b, ORF 6, and N proteins all effectively inhibit phosphorylation of IRF-3.SARS-CoV ORF 3b, ORF 6, and N proteins all inhibit activation of IRF-3 by phosphorylation and binding of IRF-3 to a promoter with IRF-3 binding sites.
16. 6 (ORF6 protein, Severe acute respiratory syndrome-related coronavirus) down-regulates the activity of IRF3 (indirect).
  Evidence (PMID 17108024; Homo sapiens): The data presented here indicate that N protein inhibits interferon production, while ORF 3b and ORF 6 proteins are able to inhibit both interferon production and interferon signaling. IRF-3 activation is inhibited in cells that express ORF 3b, ORF 6, or N protein, and NF-κB is inhibited in cells expressing N protein.ORF 3b, ORF 6, and N proteins all effectively inhibit phosphorylation of IRF-3.SARS-CoV ORF 3b, ORF 6, and N proteins all inhibit activation of IRF-3 by phosphorylation and binding of IRF-3 to a promoter with IRF-3 binding sites.
17. Host translation inhibitor nsp1 (Replicase polyprotein 1ab, Severe acute respiratory syndrome-related coronavirus) down-regulates the activity of IRF3 (indirect).
  Evidence (PMID 17715225; Homo sapiens): SARS-CoV nsp1 inhibits virus-dependent activation of IRF3 and IRF7.
18. N (Nucleoprotein, Severe acute respiratory syndrome-related coronavirus) down-regulates the activity of IRF3 (indirect).
  Evidence (PMID 17108024; Homo sapiens): The data presented here indicate that N protein inhibits interferon production, while ORF 3b and ORF 6 proteins are able to inhibit both interferon production and interferon signaling. IRF-3 activation is inhibited in cells that express ORF 3b, ORF 6, or N protein, and NF-κB is inhibited in cells expressing N protein.ORF 3b, ORF 6, and N proteins all effectively inhibit phosphorylation of IRF-3.SARS-CoV ORF 3b, ORF 6, and N proteins all inhibit activation of IRF-3 by phosphorylation and binding of IRF-3 to a promoter with IRF-3 binding sites.
19. TRIM59 (Tripartite motif-containing protein 59) down-regulates the activity of IRF3 (indirect).
  Evidence (PMID 22588174; Homo sapiens, HeLa cell, HEK-293T cell): TRIM59 also inhibited the phosphorylation of IRF3 and IRF7, which induces dimerization, suggesting that TRIM59 negatively regulates kinases for IRF3/7 (IKKe/TBK1) or their upstream signal
20. 8a (ORF8a protein, Severe acute respiratory syndrome-related coronavirus) down-regulates the activity of IRF3 by binding.
  Evidence (PMID 29294448; Homo sapiens): Accessory proteins 8b and 8ab of severe acute respiratory syndrome coronavirus suppress the interferon signaling pathway by mediating ubiquitin-dependent rapid degradation of interferon regulatory factor 3.We also found that proteins 8b and 8ab could physically interact with IRF3. Overexpression of 8b and 8ab resulted in the reduction of poly (I:C)-induced IRF3 dimerization and inhibition of the IFN-β signaling pathway.
21. 8b (ORF8b protein, Severe acute respiratory syndrome-related coronavirus) down-regulates the activity of IRF3 by binding.
  Evidence (PMID 29294448; Homo sapiens): Accessory proteins 8b and 8ab of severe acute respiratory syndrome coronavirus suppress the interferon signaling pathway by mediating ubiquitin-dependent rapid degradation of interferon regulatory factor 3.We also found that proteins 8b and 8ab could physically interact with IRF3. This counteracting effect was partially mediated by protein 8b/8ab-induced degradation of IRF3 in a ubiquitin-proteasome-dependent manner. Taken together, we propose that SARS-CoV may exploit the unique functions of proteins 8b and 8ab as novel mechanisms to overcome the effect of IFN response during virus infection..
22. PIN1 (Peptidyl-prolyl cis-trans isomerase NIMA-interacting 1) destabilizes IRF3 by binding.
  Evidence (PMID 16699525; Homo sapiens): Here we report that activation of IRF3 is negatively regulated by the peptidyl-prolyl isomerase Pin1. After stimulation by double-stranded RNA, induced phosphorylation of the Ser339–Pro340 motif of IRF3 led to its interaction with Pin1 and finally polyubiquitination and then proteasome-dependent degradation of IRF3. Suppression of Pin1 by RNA interference or genetic deletion resulted in enhanced IRF-3-dependent production of interferon-beta, with consequent reduction of virus replication.
23. Papain-like proteinase (Replicase polyprotein 1ab, Severe acute respiratory syndrome-related coronavirus) down-regulates the activity of IRF3 by binding.
  Evidence (PMID 17761676; Homo sapiens): PLpro interacts with IRF-3, and inhibits the phosphorylation and nuclear translocation of IRF-3, thereby disrupting the activation of type I IFN responses through either Toll-like receptor 3 or retinoic acid inducible gene I/melanoma differentiation-associated gene 5 pathways.
24. DUSP10 (Dual specificity protein phosphatase 10) down-regulates the activity of IRF3 by dephosphorylation.
  Evidence (PMID 26305722; Homo sapiens): The inactivation of IRF3 by MKP5 is dependent on MKP5 phosphatase activity or its binding to IRF3. This is confirmed since MKP5 phosphatasedeficient mutant is unable to dephosphorylate IRF3 and MKP5 mutant lacking IRF3 binding motifs fails to suppress IRF3 nuclear translocation upon virus infection.
25. PPM1A (Protein phosphatase 1A) down-regulates the activity of IRF3 by dephosphorylation.
  Evidence (PMID 27419230; Homo sapiens): In contrast, coexpression of wild-type PPM1A, but not its D239N or R174G mutant, abolished IRF3 activation (XREF_FIG). We found that PPM1A abolished the C-terminal phosphorylation of IRF3 (XREF_FIG), whereas depletion of PPM1A expression improved virus induced pIRF3 level (XREF_FIG and XREF_FIG).
26. PPP2CA (Serine/threonine-protein phosphatase 2A catalytic subunit alpha isoform) down-regulates the activity of IRF3 by dephosphorylation.
  Evidence (PMID 24726876; Homo sapiens): RACK1 Negatively Regulates the Type I IFN pathway. Here we report that IRF3 is deactivated via dephosphorylation mediated by the serine and threonine phosphatase PP2A and its adaptor protein RACK1. The PP2A-RACK1 complex negatively regulated the IRF3 pathway after LPS or poly(I:C) stimulation or Sendai virus (SeV) infection.
27. Papain-like proteinase (Replicase polyprotein 1ab, Severe acute respiratory syndrome-related coronavirus) down-regulates the activity of IRF3 by deubiquitination.
  Evidence (PMID 25481026; Homo sapiens): Here we show that PLpro also inhibits IRF3 activation at a step after phosphorylation and that this inhibition is dependent on the de-ubiquitination (DUB) activity of PLpro. We found that PLpro is able to block the type I IFN induction of a constitutively active IRF3, but does not inhibit IRF3 dimerization, nuclear localization or DNA binding. However, inhibition of PLpro's DUB activity by mutagenesis blocked the IRF3 inhibition activity of PLpro, suggesting a role for IRF3 ubiquitination in induction of a type I IFN innate immune response.
28. BGLF4 (Serine/threonine-protein kinase BGLF4, Human herpesvirus 4 strain B95-8) down-regulates the activity of IRF3 by phosphorylation at Ser123 (DFSQPDTsPDTNGGG), Ser173 (PCPQPLRsPSLDNPT), Thr180 (SPSLDNPtPFPNLGP).
  Evidence (PMID 19052084; Homo sapiens, HEK-293T cell): BGLF4 kinase interacts physically with and phosphorylates IRF3, which is the initial activator of transcription in the innate immune response. BGLF4 suppresses IRF3-dependent transcriptional activation. Data here suggest that Ser123, Ser173, and Thr180 contribute additively to the BGLF4-mediated repression of the IRF3 transactivation activity.
29. RBCK1 (RanBP-type and C3HC4-type zinc finger-containing protein 1) destabilizes IRF3 by polyubiquitination.
  Evidence (PMID 18711448; Homo sapiens, HEK-293 cell): Here we show that the E3 ubiquitin ligase RBCC protein interacting with PKC1 (RBCK1) catalyzes the ubiquitination and degradation of IRF3. We transfected 293 cells with expression plasmids for Flag-IRF3, HA-ubiquitin, and HA-RBCK1. Coimmunoprecipitation and western blot analysis indicated that RBCK1 significantly polyubiquitinated IRF3 (Figure 4D).
30. TRIM26 (Tripartite motif-containing protein 26) destabilizes IRF3 by polyubiquitination.
  Evidence (PMID 25763818; Homo sapiens, HEK-293 cell): TRIM26 bound to IRF3 and promoted its K48-linked polyubiquitination and degradation in nucleus.
31. BRLF1 (Replication and transcription activator, Human herpesvirus 4 strain B95-8) represses the expression of IRF3 by transcriptional regulation.
  Evidence (PMID 20381110; Homo sapiens, HEK-293T cell): EBV Rta selectively down-regulates the expression of IRF3 and IRF7, the main regulators of the Type I IFNs.
32. TRIM26 (Tripartite motif-containing protein 26) destabilizes IRF3 by ubiquitination at Lys70 (AYVPGRDkPDLPTWK), Lys87 (FRSALNRkEGLRLAE).
  Evidence (PMID 25763818; Homo sapiens): To investigate whether TRIM26 promotes IRF3 ubiquitination through K70 and K87, IRF3 mutant K70/87A was transfected into HEK293 cells together with Flag-TRIM26. All together, these data indicated that active IRF3 was ubiquitinated and degraded by TRIM26 in nucleus.